Candidate Mus musculus genes, from OCR of the figure and alias matching: Foxg1, Myc, Rn, ras

Caption: Schematics of frontal lobes and lateral ventricles in the anterior regions of the adult cerebrum. Genetic alterations in SVZ neural precursors in the RAS/ERK pathway induce a NEUROG2-ASCL1 switch that induces gliomagenesis (). The inability of IDH1R132H mutation to transform nestin-expressing NSCs, the high frequency of IDH1R132H mutation in oligodendroglioma (shown to originate from white matter OPCs), and the association of these tumors to the frontal cortex suggest that expression of IDH1R132H mutation in white matter (WM) progenitors inhibits differentiation and drive formation of proneural gliomas (, ). Similarly, childhood GBMs displaying G34R/V mutation in the H3F3A gene express high levels of FOXG1 and MYC, but low/no levels of the OPC-related gene OLIG2, implicating a NSC origin. Misexpression (activation/upregulation (*) or (loss) of important cancer genes is shown in black.
Paper: Deregulated proliferation and differentiation in brain tumors. Fredrik J Swartling, et al. Cell Tissue Res. ;359(1):225-254. PMC4286433, F1
Pathway figure: Deregulated proliferation and differentiation in brain tumors
